Regulated operon: malS
Species: Bacillus subtilis 168
Database: DBTBS 4.1

Genes
Genes Synonyms Direction Genome position Function COG ID
malS
- 3056849..3058549 COG0281C

Operon evidence: Genome analysis
Reference: Lapidus A, et al. (1997), Genbank AF008220

Promoters

No Data

Terminator

Terminator sequence Absolute position Position from stop codon Free energy [kcal/mol] Downstream of
AAAGAGCCGCTGCATAGGCAGCGGCTTCTATTTTTTGCTT
     >>>>>>>>    <<<<<<<<
3056820..3056839
10..29
-19.0
malS
